# LiuR regulon

Organism: Roseobacter sp. MED193
Source: RegPrecise 3
Regulator type: Transcription factor
Regulation mode: repressor
Size: 8 genes in 1 operons
Method: comparative genomics reconstruction; positions are relative to the first gene's start codon

Regulated operons:
Operon liuR-acdH-MED193_05944-acdA3-PF04828-acdA-MED193_05964-acdB
  Site: GCTTACGTAAACGTCAAG at -105 (score 6.4)
  liuR (MED193_05934): Predicted transcriptional regulator LiuR of leucine degradation pathway, MerR family
  acdH (MED193_05939): Acyl-CoA dehydrogenase (EC 1.3.99.3)
  MED193_05944: hypothetical protein
  acdA3 (MED193_05949): Acyl-CoA dehydrogenase, long-chain specific, mitochondrial precursor (EC 1.3.99.13)
  PF04828 (MED193_05954): Glutathione S-transferase, unnamed subgroup (EC 2.5.1.18)
  acdA (MED193_05959): 3-ketoacyl-CoA thiolase (EC 2.3.1.16) @ Acetyl-CoA acetyltransferase (EC 2.3.1.9)
  MED193_05964: hypothetical protein
  acdB (MED193_05969): Enoyl-CoA hydratase [isoleucine degradation] (EC 4.2.1.17) / 3-hydroxyacyl-CoA dehydrogenase (EC 1.1.1.35) / 3-hydroxybutyryl-CoA epimerase (EC 5.1.2.3)

Biological process: Branched-chain amino acid degradation
Regulator family: MerR
Regulator locus tag: MED193_05934
Regulog: LiuR - Rhodobacterales
